L-rhamnose degradation in Salmonella choleraesuis (strain SC-B67)

Class: Carbohydrate degradation

Sub-pathway: glycerone phosphate from L-rhamnose
Step 1 of 3: L-rhamnose isomerase, gene rhaA (SCH_3936), UniProt Q57HH0, EC 5.3.1.14
  L-rhamnopyranose = L-rhamnulose [RHEA:23160]
  Cofactors: Mn(2+)
  Location: Cytoplasm
  Function: Catalyzes the interconversion of L-rhamnose and L-rhamnulose.
  Evidence for the pathway: by sequence model
Step 2 of 3: Rhamnulokinase, gene rhaB (SCH_3937), UniProt Q57HG9, EC 2.7.1.5
  L-rhamnulose + ATP = L-rhamnulose 1-phosphate + ADP + H(+) [RHEA:20117]
  Cofactors: Mg(2+)
  Evidence for the pathway: by sequence model
Step 3 of 3: Rhamnulose-1-phosphate aldolase, gene rhaD (SCH_3935), UniProt Q57HH1, EC 4.1.2.19
  L-rhamnulose 1-phosphate = (S)-lactaldehyde + dihydroxyacetone phosphate [RHEA:19689]
  Cofactors: Zn(2+)
  Location: Cytoplasm
  Function: Catalyzes the reversible cleavage of L-rhamnulose-1-phosphate to dihydroxyacetone phosphate (DHAP) and L-lactaldehyde.
  Evidence for the pathway: by sequence model
